Organism: Homo sapiens
Source: DEPOD

Protein substrates and sites (1):
- MBP (myelin basic protein): (in vitro); PMID 10585869

Phosphatase: DUSP13 (dual specificity phosphatase 13B)
